Reaction: D-Ribose 1-phosphate <-> D-Ribose 5-phosphate (SABIO-RK)

Saccharomyces cerevisiae: phosphopentomutase (EC 5.4.2.7), PGM1 (P33401). Source: The PGM3 gene encodes the major phosphoribomutase in the yeast Saccharomyces cerevisiae (PMID 23103740).
  D-Ribose 1-phosphate => D-Ribose 5-phosphate; cofactor Mg2+; concentration(Mg2+) 0.003 M, Vmax 1e-06 ± 1.667e-07 mol s^-1 g^-1
Saccharomyces cerevisiae: phosphopentomutase (EC 5.4.2.7), PGM2 (P37012). Source: The PGM3 gene encodes the major phosphoribomutase in the yeast Saccharomyces cerevisiae (PMID 23103740).
  D-Ribose 1-phosphate => D-Ribose 5-phosphate; cofactor Mg2+; recombinant; pH 7.5, 30 °C; Km(D-Ribose 1-phosphate) 0.00053 ± 3e-06 M, Vmax 5.333e-06 ± 1.667e-07 mol s^-1 g^-1, concentration(Mg2+) 0.003 M, kcat/Km(D-Ribose 1-phosphate) 630 M^-1 s^-1
Saccharomyces cerevisiae: phosphopentomutase (EC 5.4.2.7), PRM15 (Q03262). Source: The PGM3 gene encodes the major phosphoribomutase in the yeast Saccharomyces cerevisiae (PMID 23103740).
  D-Ribose 1-phosphate => D-Ribose 5-phosphate; cofactor Mg2+; recombinant; pH 7.5, 30 °C; Vmax 4.833e-06 ± 1e-06 mol s^-1 g^-1, concentration(Mg2+) 0.003 M, Km(D-Ribose 1-phosphate) 0.00075 ± 3.5e-05 M, kcat/Km(D-Ribose 1-phosphate) 460 M^-1 s^-1